Coumermycin (USAN)
KEGG drug D02333
Also called: Coumermycin A1

[Properties]
- Formula: C55H59N5O20
- Exact mass: 1109.3753
- Mol weight: 1110.08
- Source: Streptomyces rishiriensis

[Efficacy]
- Antibacterial

[Targets]
- DNA gyrase
- Biosynthesis
- map00401  Novobiocin biosynthesis

[Classification]
- Antimicrobials > Antibacterials > Nucleic acid synthesis inhibitor > Other quinolone

[Comment]
- Same as: C05073
- Chemical structure group: DG01443

[Cross-references]
- CAS: 4434-05-3
- PubChem: 7849392
- ChEBI: 3907
- PDB-CCD: BHW[PDBj]
- LigandBox: D02333
- J-GLOBAL: J31.903A
